Module: Und-P-alpha-L-Ara4N biosynthesis, UDP-Glc => UDP-L-Ara4FN => Und-P-alpha-L-Ara4N
KEGG module M00761
Class: Pathway modules > Glycan metabolism > Nucleotide sugar biosynthesis

## Reaction steps
Step 1: UDP-glucose => UDP-glucuronate. UDP-glucose + H2O + 2 NAD+ <=> UDP-glucuronate + 2 NADH + 2 H+ (R00286, EC 1.1.1.22); catalysed by UDPglucose 6-dehydrogenase (UGDH, ugd, K00012). Genes: human UGDH; Arabidopsis UGD1, AT3G01010, UGD2, UGD3, UDG4; E. coli ugd.
Step 2: UDP-glucuronate => UDP-L-Ara4O. UDP-glucuronate + NAD+ <=> UDP-L-Ara4O + CO2 + NADH + H+ (R07658, EC 1.1.1.305); catalysed by UDP-4-amino-4-deoxy-L-arabinose formyltransferase / UDP-glucuronic acid dehydrogenase (UDP-4-keto-hexauronic acid decarboxylating) (arnA, pmrI, K10011). Genes: E. coli arnA.
Step 3: UDP-L-Ara4O => UDP-L-Ara4N. UDP-L-Ara4O + L-Glutamate <=> UDP-L-Ara4N + 2-Oxoglutarate (R07659, EC 2.6.1.87); catalysed by UDP-4-amino-4-deoxy-L-arabinose-oxoglutarate aminotransferase (arnB, pmrH, K07806). Genes: E. coli arnB.
Step 4: UDP-L-Ara4N => UDP-L-Ara4FN. 10-Formyltetrahydrofolate + UDP-L-Ara4N <=> Tetrahydrofolate + UDP-L-Ara4FN (R07660, EC 2.1.2.13); catalysed by UDP-4-amino-4-deoxy-L-arabinose formyltransferase / UDP-glucuronic acid dehydrogenase (UDP-4-keto-hexauronic acid decarboxylating) (arnA, pmrI, K10011). Genes: E. coli arnA.
Step 5: UDP-L-Ara4FN => Undecaprenyl phosphate alpha-L-Ara4FN. UDP-L-Ara4FN + di-trans,poly-cis-Undecaprenyl phosphate <=> Undecaprenyl phosphate alpha-L-Ara4FN + UDP (R07661, EC 2.4.2.53); catalysed by undecaprenyl-phosphate 4-deoxy-4-formamido-L-arabinose transferase (arnC, pmrF, K10012). Genes: E. coli arnC.
Step 6: Undecaprenyl phosphate alpha-L-Ara4FN => Undecaprenyl phosphate alpha-L-Ara4N. Undecaprenyl phosphate alpha-L-Ara4FN + H2O <=> Undecaprenyl phosphate alpha-L-Ara4N + Formate (R07662, EC 3.5.1.-); catalysed by undecaprenyl phosphate-alpha-L-ara4FN deformylase (arnD, K13014). Genes: E. coli arnD.

## Required orthologs, block by block
Step 1: UDPglucose 6-dehydrogenase (UGDH, ugd, K00012)
Step 2: UDP-4-amino-4-deoxy-L-arabinose formyltransferase / UDP-glucuronic acid dehydrogenase (UDP-4-keto-hexauronic acid decarboxylating) (arnA, pmrI, K10011)
Step 3: UDP-4-amino-4-deoxy-L-arabinose-oxoglutarate aminotransferase (arnB, pmrH, K07806)
Step 4: undecaprenyl-phosphate 4-deoxy-4-formamido-L-arabinose transferase (arnC, pmrF, K10012)
Step 5: undecaprenyl phosphate-alpha-L-ara4FN deformylase (arnD, K13014)

## Logical definition
K00012 K10011 K07806 K10012 K13014

## Organisms with the complete set
  641 genomes: Bacteria 635, Other 6
  Including Escherichia coli K-12 MG1655

## Pathways
  O-Antigen nucleotide sugar biosynthesis (map00541)
  Metabolic pathways (map01100)
  Biosynthesis of nucleotide sugars (map01250)

## References
  Breazeale SD et al. A formyltransferase required for polymyxin resistance in Escherichia coli and the modification of lipid A with 4-Amino-4-deoxy-L-arabinose. Identification and function oF UDP-4-deoxy-4-formamido-L-arabinose. J Biol Chem 280:14154-67 (2005) doi:10.1074/jbc.M414265200
